Kinetic measurements of one enzymatic reaction
Nostoc sp.: Acting on phosphates (EC 4.2.3), Q8YN85. Source: Sesquiterpene synthases Cop4 and Cop6 from Coprinus cinereus: catalytic promiscuity and cyclization of farnesyl pyrophosphate geometric isomers (PMID 20419721).
  - forward direction; cofactor Mg2+; recombinant; pH 8, 30 °C; concentration(Mg2+) 0.01 M, concentration(unknown compound) 0.2 mg/ml, Km(Geranyl diphosphate) 1.4e-06 ± 5e-07 M, kcat/Km(Geranyl diphosphate) 1350 M^-1 s^-1, kcat 0.002 ± 0.0001 s^-1, concentration(Geranyl diphosphate) 1e-06 to 0.0001 M

Reaction: H2O + Geranyl diphosphate <-> Diphosphate + 3,7-Dimethylocta-1,6-dien-3-ol (SABIO-RK)